Relations of Homo sapiens RPS18 in Comparative Toxicogenomics Database, through Pathway Commons
Gene-to-gene relations here were derived automatically, often by joining two papers through a shared chemical. They need not mean that one gene acts on the other.

RPS18 has its expression controlled by ESR1 [PMID 20884965]; FGF2 [PMID 37664457]; INS [PMID 28628672].
RPS18 has its state changed by AQP7 [PMID 11972053, 32406909]; AQP9 [PMID 11972053, 19341753, 32406909]; AS3MT [PMID 28537708, 32406909]; CTSL [PMID 23968587, 32406909]; GSTO1 [PMID 16930657, 32406909]; PNP [PMID 12928150, 19248796, 32406909]; SLCO1B1 [PMID 16479312, 32406909].
RPS18 is affected by 3-isobutyl-1-methyl-7H-xanthine [PMID 28628672]; 4,4'-sulfonyldiphenol [PMID 28628672, 34186270]; Arsenic [PMID 35994080]; Bisphenol B [PMID 34186270]; Cuprizon [PMID 34122009]; antimycin A [PMID 33512557]; arsenite(3-) [PMID 32406909]; artenimol; azoxystrobin [PMID 33512557]; benzatropine [PMID 34122009]; bisphenol A [PMID 21786754, 28628672, 30903817, 34186270, 37567409]; bisphenol F [PMID 28628672, 34186270]; caffeine [PMID 31195006]; chloropicrin [PMID 26352163]; deguelin [PMID 33512557]; dexamethasone [PMID 28628672]; fenpyroximate [PMID 33512557]; genistein [PMID 20884965]; indometacin [PMID 28628672]; ivermectin [PMID 32959892]; picoxystrobin [PMID 33512557]; polychlorobiphenyl [PMID 21334430]; pyrimidifen [PMID 33512557]; ribonucleotide; rotenone [PMID 33512557].
RPS18 is affected by sodium arsenite [PMID 30528433]; sunitinib [PMID 31533062]; tebufenpyrad [PMID 33512557]; temozolomide [PMID 31758290]; tris(2-butoxyethyl) phosphate [PMID 29024780]; valproic acid [PMID 29154799].
RPS18 is in a complex with G3BP1.